Candidate Homo sapiens genes, from OCR of the figure and alias matching: VCAN, PER1, NLRP1, GMDS, WDTC1

Caption: Predicted pathways of LPS O-antigen and core molecule biosynthesis. Brucellae derive all sugars from glucose. Green arrows indicate the reactions leading to the synthesis of the monomeric O-antigen subunits, which are polymerized onto bactoprenol (pathway indicated in blue). The complete O-antigen is then transported to the periplasmic face of the inner membrane by the ABC transporter system Wzm/Wzt and ligated to lipid A molecule by the O-antigen ligase WaaL. Pathways leading to the biosynthesis of the core molecule are indicated in red. Hexagons indicate whether mutants in the respective genes are affected in the biosynthesis of the O-antigen (OAg) or the sugar core molecule (Core). Dotted arrows indicate abbreviated pathways involving the defined enzymes.
Paper: Importance of Lipopolysaccharide and Cyclic β-1,2-Glucans in Brucella-Mammalian Infections. Andreas F. Haag, et al. Int J Microbiol. 2010;2010:124509. PMC2995898, F4
Pathway figure: Predicted pathways of LPS O-antigen and core molecule biosynthesis
